Pathway figure: Biosynthetic pathway of histidine (Adapted with permission
Paper: Purine Chemistry in the Early RNA World at the Origins of Life: From RNA and Nucleobases Lesions to Current Key Metabolic Routes. Jean‐Luc Décout, et al. Chembiochem. 2025 Apr 16;26(11). PMC12135143, S3
Automatic matches of the figure's words to Homo sapiens gene names (unchecked): ATPAF1, ATP8A2, HTN1, VIS1, HEXIM1, ALPI, ALPP, CD47, IAPP, MAGT1, HMOX1, ATIC, HAL

Caption: Biosynthetic pathway of histidine (Adapted with permission.[ 18, 19, 80, 81, 82 ] Copyright, The KEGG database)
